Phosphorylation by p38MAPK and recruitment of SUG-1 are required for RA-induced RARG degradation and transactivation
Phosphorylation by p38MAPK and recruitment of SUG-1 are required for RA-induced RARγ degradation and transactivation. Maurizio Giannì, et al. EMBO J. 2002 Jul 15;21(14):3760-3769. PMC126119

Fig. 8. RA-induced degradation of RARγ2 by the ubiquitin–proteasome pathway. Upon ligand binding, RARγ2/RXR heterodimers bound to a RAR response element (step 1) recruit coactivators that decompact chromatin and allow the recruitment of the general transcription machinery at the promoter. Then RARγ2 becomes phosphorylated at Ser66 or Ser68 by the cdk7 subunit of TFIIH (step 2). Assembly of the transcription initiation complex leads to transcription initiation. After 24 h of RA treatment, p38MAPK is activated (step 3), resulting in the increase of the phosphorylation of both serine residues located in the AF-1 domain (step 4). This acts as a signal for ubiquitylation (step 5) and subsequent recognition and degradation (step 6) by proteasomal SUG-1 bound to the AF-2 domain.

Automatic matches of the figure's words to Homo sapiens gene names (unchecked): RXRG, RARG, RXRA, RARA, RXRB, RARB, IL32, PSMC5
